nitrobenzene degradation I

Organisms with evidence: Comamonas testosteroni CNB-1, Pseudomonas pseudoalcaligenes JS45, Pseudomonas putida HS12
Source: MetaCyc
The source copy stores no step order; order and directions below are inferred from shared metabolites.

Identifier: PWY-5637
Pathway class: Nitrobenzene Degradation
Expected taxonomic range: Bacteria
Key reactions: hydroxylaminobenzene mutase
References: PMID 10877793, 9721300, 9573204, 8892823, 8368838, 10049867, 7601851, 11081795, 15914928, 9169437, 9683650

Summary:
Nitrobenzene is frequently released in the effluent from explosives manufacture as well as in the manufacture of organic chemicals and plastics. It is the primary starting material for the manufacture of aniline, a compound used in the production of polyurethane [PMID 8368838]. The pollution potential of nitrobenzene is very large, and it is listed among the U.S. Environmental Protection Agency priority pollutants [Callahan79].

Pseudomonas pseudoalcaligenes JS45, an isolate from soil and groundwater contaminated with nitrobenzene, is able to use nitrobenzene as the sole source of carbon, nitrogen, and energy. Analysis of cell-free extracts suggested of an initial partial reduction to hydroxyaminobenzene, which undergoes a rearrangement to 2-aminophenol, followed by meta ring cleavage [PMID 8368838]. Additional work focused on the purification and characterization of all of the key enzymes in the pathway, including nitrobenzene nitroreductase [PMID 7601851], 2-aminophenol-1,6-dioxygenase [PMID 8892823], 2-aminomuconate deaminase [PMID 9573204], 2-aminomucoate semialdehyde dehydrogenase [PMID 9721300] and hydroxylaminobenzene mutase [PMID 10877793] (see 2-aminophenol degradation).

This pathway has also been described in Pseudomonas putida HS12 [PMID 10049867]. The portion of the pathway downstream from 2-aminophenol is identical to the 2-aminophenol degradation pathway of Pseudomonas sp. AP3 [PMID 9169437, 9683650, 11081795, 15914928].

A different pathway for the degeradation of nitrobenzene is described in nitrobenzene degradation II.

Reactions in order:
1. nitrobenzene + NADPH + H+ => nitrosobenzene + NADP+ + H2O (RXN-18436)
   enzyme: nitrobenzene nitroreductase [Comamonas testosteroni], encoded by cnbA
2. nitrosobenzene + NADPH + H+ => N-phenylhydroxylamine + NADP+ (RXN-18437)
   enzyme: nitrobenzene nitroreductase [Comamonas testosteroni], encoded by cnbA
3. N-phenylhydroxylamine => 2-aminophenol (EC 5.4.4.1; 5.4.4.1-RXN)
   enzyme: hydroxylaminobenzene mutase, gene not recorded
   enzyme: hydroxylaminobenzene mutase [Pseudomonas oleovorans], encoded by habA (O52214)
   enzyme: hydroxylaminobenzene mutase [Comamonas testosteroni], encoded by cnbB

Genes (3): cnbA, habA, cnbB
